MNXR102702: Phosphatidylinositol-3,5-bisphosphate 3-phosphatase

Reaction: Phosphatidylinositol-3,5-bisphosphate (Homo sapiens) + H2O = 1-Phosphatidyl-1D-myo-inositol 5-phosphate (Homo sapiens) + phosphate
Mass and charge balanced.

The same reaction in each source database:
- BiGG PI35P3P (Phosphatidylinositol-3,5-bisphosphate 3-phosphatase): Phosphate + 1-Phosphatidyl-1D-myo-inositol 5-phosphate (Homo sapiens) = H2O H2O + Phosphatidylinositol-3,5-bisphosphate (Homo sapiens)
